Kcnq2 (MGI:MGI:1309503)
Organism: Mus musculus
Type: Gene Ontology causal activity model

Annotated activities:
- Kcnq2 has calmodulin binding; input Kcnq2 [PMID 12223552]
- Kcnq2 acts causally upstream of or within transmission of nerve impulse [PMID 10854243]
- Kcnq2 acts causally upstream of or within membrane hyperpolarization [MGI:MGI:62459]
- Kcnq2 has voltage-gated monoatomic ion channel activity [PMID 12223552]
Other statements:
- Kcnq2 (located in cell surface) [PMID 12223552]
- Kcnq2 (part of voltage-gated potassium channel complex) [PMID 12223552]